A drug group

## Class
Metabolizing enzyme substrate

Name of this drug group: CYP2J2 substrate
KEGG drug group DG02954

## Members
Vorapaxar
D09765  Vorapaxar (USAN/INN)
D09766  Vorapaxar sulfate (JAN/USAN)
D07086  Rivaroxaban (JAN/USAN/INN)  <JP/US>
D09572  Riociguat (JAN/USAN/INN)  <JP/US>
Etrasimod
D10930  Etrasimod (USAN)
D10931  Etrasimod arginine (USAN); Etrasimod L-arginine (JAN)  <JP/US>
D11406  Risdiplam (JAN/USAN/INN)  <JP/US>
D08969  Pimavanserin tartrate (USAN)  <US>
D10964  Omaveloxolone (USAN/INN)  <US>
D01478  Ebastine (JP19/USAN/INN)  <JP>
